Candidate Homo sapiens genes, from OCR of the figure and alias matching: GRB2, IRS1, PI3

Caption: Insulin receptor signaling. Upon activation by extracellular ligand binding, insulin receptor first phosphorylates tyrosine residues in its cytoplasmic β-chain. One branch of the signal transduction pathway involves phosphatidylinositol-3-kinase (PI3-kinase), its product phosphatidylinositol-3,4,5-tris-phosphate, and its signaling to the Akt kinase. This branch promotes glucose uptake and glycogen synthesis. The other branch of insulin receptor signal transduction is the mitogen-activated protein kinase cascade common to several growth factor signaling pathways. It promotes gene expression and cellular proliferation.
Paper: Glyceraldehyde-3-phosphate Dehydrogenase is a Cellular Target of the Insulin Mimic Demethylasterriquinone B1. Hyunsoo Kim, et al. J Med Chem. ;50(15):3423-3426. PMC2556249, F2
Pathway figure: Insulin receptor signaling
